Organism: Saccharomyces cerevisiae S288C
EC: 2.4.1.198
Location: Membrane; Multi-pass membrane protein (Potential)
General function: Involved in phosphatidylinositol N-acetylglucosaminyltransferase activity
Specific function: Part of the complex catalyzing the transfer of N- acetylglucosamine from UDP-N-acetylglucosamine to phosphatidylinositol, the first step of GPI biosynthesis

Pathways:
Glycosylphosphatidylinositol(GPI)-anchor biosynthesis (ec00563)

Metabolites:
1-Phosphatidyl-D-myo-inositol; Uridine diphosphate-N-acetylglucosamine; Uridine 5'-diphosphate

Gene Ontology:
Component: cell part; membrane part; intrinsic to membrane; integral to membrane
Function: phosphatidylinositol N-acetylglucosaminyltransferase activity; catalytic activity; transferase activity; transferase activity, transferring glycosyl groups; UDP-glycosyltransferase activity; acetylglucosaminyltransferase activity
Process: metabolic process; macromolecule metabolic process; macromolecule modification; protein modification process; protein amino acid lipidation; GPI anchor biosynthetic process

References:
PMID 7768896, PMID 7502585, PMID 9169875, PMID 17322287, PMID 15163411, PMID 16847258

Protein: Phosphatidylinositol N-acetylglucosaminyltransferase GPI2 subunit (GPI2, YPL076W, UniProt P46961)